Pathway: phospholipid metabolism
Organism: Francisella tularensis subsp. holarctica (strain LVS)

Class: Lipid metabolism

Member: Phosphate acyltransferase, gene plsX (FTL_1142), UniProt Q2A374, EC 2.3.1.274
  a fatty acyl-[ACP] + phosphate = an acyl phosphate + holo-[ACP] [RHEA:42292]
  Location: Cytoplasm
  Evidence for the pathway: by sequence model
Member: Glycerol-3-phosphate acyltransferase, gene plsY (FTL_0839), UniProt Q2A3Z1, EC 2.3.1.275
  an acyl phosphate + sn-glycerol 3-phosphate = a 1-acyl-sn-glycero-3-phosphate + phosphate [RHEA:34075]
  Location: Cell inner membrane; Multi-pass membrane protein
  Function: Catalyzes the transfer of an acyl group from acyl-phosphate (acyl-PO(4)) to glycerol-3-phosphate (G3P) to form lysophosphatidic acid (LPA). This enzyme utilizes acyl-phosphate as fatty acyl donor, but not acyl-CoA or acyl-ACP.
  Evidence for the pathway: by sequence model
